Organism: Homo sapiens
EC: 2.4.1.17

Function
UDPGT is of major importance in the conjugation and subsequent elimination of potentially toxic xenobiotics and endogenous compounds.

Enzyme or complex: UDP-glucuronosyltransferase 1-5 (UGT1A5, UniProt P35504)